Pathway figure: miR-26a-5p Suppresses Wnt/Beta-Catenin Signaling Pathway by Inhibiting DNMT3A-Mediated SFRP1 Methylation and Inhibits Cancer Stem Cell-Like Properties of NSCLC
Paper: miR-26a-5p Suppresses Wnt/β-Catenin Signaling Pathway by Inhibiting DNMT3A-Mediated SFRP1 Methylation and Inhibits Cancer Stem Cell-Like Properties of NSCLC. Jie Yu, et al. Dis Markers. 2022;2022:7926483. PMC9293526, F7
Candidate Homo sapiens genes, from OCR of the figure and alias matching: DNMT3A, SFRP1, MYC, CTNNB1
Candidate Mus musculus genes, from OCR of the figure and alias matching: Dnmt3a, Sfrp1, Myc, Ctnnb1

Caption: The regulatory mechanism chart of miR-26a-5p/DNMT3A/SFRP1/Wnt/β-catenin axis in this study.
